DUMP biosynthesis in Pseudomonas fluorescens (strain ATCC BAA-477 / NRRL B-23932 / Pf-5)

Class: Pyrimidine metabolism

Sub-pathway: dUMP from dCTP (dUTP route)
Step 2 of 2: Deoxyuridine 5'-triphosphate nucleotidohydrolase, gene dut (PFL_6053), UniProt Q4K3S2, EC 3.6.1.23
  dUTP + H2O = dUMP + diphosphate + H(+) [RHEA:10248]
  Cofactors: Mg(2+)
  Function: This enzyme is involved in nucleotide metabolism: it produces dUMP, the immediate precursor of thymidine nucleotides and it decreases the intracellular concentration of dUTP so that uracil cannot be incorporated into DNA.
  Evidence for the pathway: by sequence model
